Organism: Frankia alni (strain DSM 45986 / CECT 9034 / ACN14a)

Sub-pathway: (R)-pantoate from 3-methyl-2-oxobutanoate
Step 1 of 2: 3-methyl-2-oxobutanoate hydroxymethyltransferase, gene panB (FRAAL5171), UniProt Q0RFD5, EC 2.1.2.11
  (6R)-5,10-methylene-5,6,7,8-tetrahydrofolate + 3-methyl-2-oxobutanoate + H2O = 2-dehydropantoate + (6S)-5,6,7,8-tetrahydrofolate [RHEA:11824]
  Cofactors: Mg(2+)
  Location: Cytoplasm
  Evidence for the pathway: by sequence model

Sub-pathway: beta-alanine from L-aspartate
Step 1 of 1: Aspartate 1-decarboxylase, gene panD (FRAAL6671), UniProt Q0RB93, EC 4.1.1.11
  L-aspartate + H(+) = beta-alanine + CO2 [RHEA:19497]
  Cofactors: pyruvate
  Location: Cytoplasm
  Function: Catalyzes the pyruvoyl-dependent decarboxylation of aspartate to produce beta-alanine.
  Evidence for the pathway: by sequence model

Sub-pathway: (R)-pantothenate from (R)-pantoate and beta-alanine
Step 1 of 1: Pantothenate synthetase 1, gene panC1 (FRAAL3483), UniProt Q0RK33, EC 6.3.2.1
  (R)-pantoate + beta-alanine + ATP = (R)-pantothenate + AMP + diphosphate + H(+) [RHEA:10912]
  Location: Cytoplasm
  Function: Catalyzes the condensation of pantoate with beta-alanine in an ATP-dependent reaction via a pantoyl-adenylate intermediate.
  Evidence for the pathway: by sequence model
Step 1 of 1: Pantothenate synthetase 2, gene panC2 (FRAAL5463), UniProt Q0REL2, EC 6.3.2.1
  (R)-pantoate + beta-alanine + ATP = (R)-pantothenate + AMP + diphosphate + H(+) [RHEA:10912]
  Location: Cytoplasm
  Function: Catalyzes the condensation of pantoate with beta-alanine in an ATP-dependent reaction via a pantoyl-adenylate intermediate.
  Evidence for the pathway: by sequence model
Step 1 of 1: Pantothenate synthetase 3, gene panC3 (FRAAL6371), UniProt Q0RC35, EC 6.3.2.1
  (R)-pantoate + beta-alanine + ATP = (R)-pantothenate + AMP + diphosphate + H(+) [RHEA:10912]
  Location: Cytoplasm
  Evidence for the pathway: by sequence model
Step 1 of 1: Pantothenate synthetase 4, gene panC4 (FRAAL6670), UniProt Q0RB94, EC 6.3.2.1
  (R)-pantoate + beta-alanine + ATP = (R)-pantothenate + AMP + diphosphate + H(+) [RHEA:10912]
  Location: Cytoplasm
  Evidence for the pathway: by sequence model

Pathway: (R)-pantothenate biosynthesis (cofactor biosynthesis) in Frankia alni (strain DSM 45986 / CECT 9034 / ACN14a).
